# CCNC-CDK3 complex

Organism: Homo sapiens

## Subunits
Cyclin-C (CCNC, UniProt P24863). Component of the Mediator complex, a coactivator involved in regulated gene transcription of nearly all RNA polymerase II-dependent genes. Mediator functions as a bridge to convey information from gene-specific regulatory proteins to the basal RNA polymerase II transcription machinery. Mediator is recruited to promoters by direct interactions with regulatory proteins and serves as a scaffold for the assembly of a functional preinitiation complex with RNA polymerase II and the general transcription factors. Binds to and activates cyclin-dependent kinase CDK8 that phosphorylates the CTD (C-terminal domain) of the large subunit of RNA polymerase II (RNAp II), which may inhibit the formation of a transcription initiation complex.
Cell division protein kinase 3 (CDK3, UniProt Q00526), EC 2.7.11.22. Probably involved in the control of the cell cycle. Interacts with a yet unknown type of cyclin. Can phosphorylate histone H1